MNXR181554: alcohol dehydrogenase [NAD(P)+]

Reaction: neoabietadienal (MNXM165010) + H(+) (MNXM1) + NADPH (MNXM738702) = NADP(+) (MNXM5) + abieta-7,13-dien-18-ol (MNXM731892)
Mass and charge balanced.
Compounds:
- neoabietadienal (MNXM165010; metacycM:CPD-8711), C20H30O, charge 0, SMILES CC(C)=C1C=C2CCC3[C@](C)(CCC[C@@]3(C)C=O)[C@H]2CC1
- H(+) (MNXM1; mnx:PROTON), H, charge 1, SMILES [H+]
- NADPH (MNXM738702; chebi:57783), C21H26N7O17P3, charge -4, SMILES NC(=O)C1=CN([C@@H]2O[C@H](COP(=O)([O-])OP(=O)([O-])OC[C@H]3O[C@@H](N4C=NC5=C4N=CN=C5N)[C@H](OP(=O)([O-])[O-])[C@@H]3O)[C@@H](O)[C@H]2O)C=CC1
- NADP(+) (MNXM5; chebi:58349), C21H25N7O17P3, charge -3, SMILES NC(=O)C1=CC=C[N+]([C@@H]2O[C@H](COP(=O)([O-])OP(=O)([O-])OC[C@H]3O[C@@H](N4C=NC5=C4N=CN=C5N)[C@H](OP(=O)([O-])[O-])[C@@H]3O)[C@@H](O)[C@H]2O)=C1
- abieta-7,13-dien-18-ol (MNXM731892; chebi:29510), C20H32O, charge 0, SMILES CC(C)C1=CC2=CC[C@H]3[C@](C)(CO)CCC[C@]3(C)[C@H]2CC1
EC numbers: 1.1.1.71 (alcohol dehydrogenase [NAD(P)(+)])

The same reaction in each source database:
- ModelSEED rxn36228 (alcohol dehydrogenase [NAD(P)+]; ALCOHOL-DEHYDROGENASE-NADP+-RXN.c.metaexp.CPD-8691_CPD-8711_NADP_NADPH; alcohol dehydrogenase [NAD(P)]; alcohol:NAD(P)+ oxidoreductase; aldehyde reductase (NADPH/NADH); retinal reductase): NADP + Abietol = NADPH + H+ + neoabietadienal
